melanoma_adherent
Organism: Homo sapiens
Source: CSPA celltype, cell type

Members (343):
1. ABCA1, ABCA5, ABCC2, ACTN1, ADAM10, ADAM15, ADAM17, ADCY3, ADCY9, ADGRE2, ADGRE5, ADGRG1, ADGRG6, ADGRL2, AGRN, ALCAM, ANO6, ANPEP, ANTXR1, APMAP, APOD, ARSB, ASAH1, ASPH, ATG9A, ATP1B1, ATP1B3, ATP6AP1, ATP6V0A1, ATP6V0A2, ATRAID, BCAM, BCAN, BGN, BSG, BST1, BTN2A1, C1orf159, CADM1, CADM4, CALU, CD109, CD151, CD200, CD274, CD276, CD40, CD44, CD46, CD47
2. CD55, CD58, CD59, CD63, CD74, CDH1, CDH19, CEACAM1, CELSR1, CEMIP2, CHL1, CLCN2, CLDND1, CLPTM1, CLPTM1L, CLTC, CNNM2, CNNM4, CNTN1, CNTNAP1, COL11A1, COL5A1, COL5A2, COLEC12, COLGALT1, CPD, CPM, CSPG4, CTSD, CTSK, CTSL, DAG1, DCBLD1, DCT, DMTF1, DNASE1L1, ECE1, EEF1A1, EGFR, EMC1, EMILIN1, EMP1, EMP3, ENPP1, ENTPD1, EPHA2, EPHA5, EPHB4, ERBB2, ERBB3
3. ERMP1, F2R, F3, FAM174A, FAM234A, FAP, FAT1, FKBP10, FKBP7, FN1, GBA1, GDF15, GLB1, GLG1, GLMP, GNPTAB, GNS, GOLM1, GPM6B, GPNMB, GPR107, GPR155, GUSB, HEG1, HEXA, HEXB, HLA-DPA1, HLA-DPB1, HLA-DQA1, HLA-DRA, HLA-DRB1, HS2ST1, HSP90B1, HSPD1, HSPG2, HYAL2, HYOU1, ICAM1, IGF1R, IGF2R, IGSF3, IGSF8, IL1RAP, IL6ST, INSR, ITGA1, ITGA2, ITGA3, ITGA4, ITGA5
4. ITGA6, ITGA7, ITGA9, ITGAV, ITGB1, ITGB5, ITGB8, JAM3, KIAA0319L, KIRREL1, L1CAM, LAMA1, LAMA4, LAMB1, LAMC1, LAMP1, LAMP2, LGALS3BP, LMAN2, LMBRD1, LMF2, LMNA, LNPEP, LRFN1, LRP1, LRRC8A, LSAMP, LTBR, LY75, M6PR, MAN2B1, MCAM, MELTF, MERTK, MFAP3L, MFGE8, MFSD8, MICA, MOXD1, MPZ, MPZL1, MSR1, MST1R, MYH9, NAGLU, NCAM1, NCEH1, NCSTN, NECTIN1, NECTIN3
5. NEMP1, NEO1, NLGN1, NPC1, NPTN, NRCAM, NRP2, NT5E, P2RX7, PACC1, PBXIP1, PCDH1, PCDH7, PCDHA11, PCDHGB1, PCDHGB4, PCDHGC3, PCYOX1, PDCD1LG2, PDE4B, PECAM1, PFN1, PGAP1, PIEZO1, PIGS, PIGT, PKM, PLAUR, PLOD2, PLOD3, PLPP1, PLXNA1, PLXNB1, PLXNB2, PLXNB3, PLXNC1, PLXND1, PMEL, PON2, PRNP, PROCR, PSAP, PTPRC, PTPRF, PTPRG, PTPRJ, PTPRK, PTPRM, PTPRZ1, PVR
6. RNF13, ROBO1, RPL18, RPL35, RPN1, S1PR2, SCAP, SCARB1, SCARB2, SCARF2, SEL1L, SEMA4C, SERINC1, SERPINE2, SEZ6L2, SGCB, SGCD, SGCE, SIRPA, SIRPB1, SLC11A2, SLC12A2, SLC12A9, SLC15A4, SLC19A1, SLC19A2, SLC1A4, SLC1A5, SLC22A4, SLC23A2, SLC26A2, SLC29A1, SLC2A1, SLC2A13, SLC39A10, SLC39A14, SLC39A6, SLC3A2, SLC43A3, SLC44A1, SLC44A2, SLC46A1, SLC4A7, SLC6A15, SLC6A8, SLC7A1, SLC9A7, SORT1, SPPL2A, SSR2
7. ST3GAL4, ST3GAL6, STIM1, STT3A, STT3B, SUCO, SUN2, SYPL1, TBXA2R, TENM3, TFRC, THBS1, THY1, TIMP1, TLR3, TM2D1, TM2D3, TM9SF3, TMED4, TMED9, TMEM106B, TMEM181, TMEM245, TMEM248, TMEM30A, TMEM63B, TMEM87A, TMEM87B, TMEM94, TMX3, TNC, TOR1AIP2, TSPAN3, TTYH2, TTYH3, TXNDC15, TYR, TYRO3, TYRP1, UQCRC2, UST, VASN, VIM